Organism: Mus musculus
Source: MitoCarta3.0 (Rath et al. 2021, PMID:33174596)

Members (17):
- Dnaja3 (DnaJ heat shock protein family (Hsp40) member A3): (matrix)
- Dnlz (DNL-type zinc finger): (matrix)
- Fkbp10 (FK506 binding protein 10): (intermembrane space)
- Hspd1 (heat shock protein 1 (chaperonin)): (matrix)
- Hspe1 (heat shock protein 1 (chaperonin 10)): (matrix)
- Maip1 (matrix AAA peptidase interacting protein 1): (matrix)
- Nrdc (nardilysin convertase): (matrix)
- Phb1 (prohibitin 1): (inner membrane)
- Phb2 (prohibitin 2): (inner membrane)
- Timm10 (translocase of inner mitochondrial membrane 10): (inner membrane)
- Timm10b (translocase of inner mitochondrial membrane 10B): (inner membrane)
- Timm13 (translocase of inner mitochondrial membrane 13): (inner membrane)
- Timm8a1 (translocase of inner mitochondrial membrane 8A1): (inner membrane)
- Timm8a2 (translocase of inner mitochondrial membrane 8A2): (intermembrane space)
- Timm8b (translocase of inner mitochondrial membrane 8B): (inner membrane)
- Timm9 (translocase of inner mitochondrial membrane 9): (inner membrane)
- Trap1 (TNF receptor-associated protein 1): (matrix)

Mitochondrial pathway: Chaperones
Parent terms: is a Protein homeostasis
